Caption: Glycolysis and gluconeogenesis in the aerobic thermoacidophile Sulfolobus solfataricus. Sul. solfataricus utilizes the branched ED pathway for d-glucose and d-galactose degradation. Gluconeogenesis proceeds via the EMP pathway; for functional glycolysis, only PFK is missing. The ED pathway is characterized by promiscuous enzymes for glucose and galactose degradation up to the level of aldol cleavage. The spED branch is characterized by KDGK, glycolytic, allosterically regulated GAPN, and glycolytic PK, and the npED branch is characterized by GK, which shows substrate inhibition. For gluconeogenesis, the EMP pathway utilizes PEPS, the PGK/GAPDH enzyme couple, as well as FBPA/ase, with PGK and TIM being allosterically regulated. Enzyme reactions with catabolic function are indicated by red arrows, anabolic reactions are indicated by blue arrows, and reversible reactions are indicated by black arrows. Effectors are given in green and red boxes for activators and inhibitors, respectively. Enzymes identified as phosphoproteins under glycolytic (glucose) or gluconeogenic (tryptone) growth conditions are marked by black dots, with T for tryptone and G for glucose (). Enzymes that were upregulated (>1.5-fold) at the protein level in response to glucose or complex medium (tryptone and yeast extract) are marked with red and blue open arrows, respectively (). The net equation of glucose conversion to pyruvate via the branched ED pathway is depicted in the box (GLGA, glycogen synthase; GLPG, glycogen phosphorylase; AMYA, α-amylase; PGM, phosphoglucomutase). (Electron micrograph courtesy of Sonja-Verena Albers, Max Planck Institute, Marburg, Germany, reproduced with permission.)
Paper: Carbohydrate Metabolism in Archaea: Current Insights into Unusual Enzymes and Pathways and Their Regulation. Christopher Bräsen, et al. Microbiol Mol Biol Rev. 2014 Mar;78(1):89-175. PMC3957730, F24
Pathway figure: Glycolysis and gluconeogenesis in the aerobic thermoacidophile Sulfolobus solfataricus
